# References for The Agrobacterial VirE2 Target Host Cell Membrane Anion Channel (VirE2) Family (TC 1.C.55)

Duckely, M., C. Oomen, F. Axthelm, P. Van Gelder, G. Waksman, and A. Engel. (2005). The VirE1VirE2 complex of Agrobacterium tumefaciens interacts with single-stranded DNA and forms channels. Mol. Microbiol. 58: 1130-1142.
Dumas, F., M. Duckely, P. Pelczar, P. van Gelder and B. Hohn (2001). An Agrobacterium VirE2 channel for transferred-DNA transport into plant cells. PNAS. 98: 485-490.